# STT3A
Organism: Homo sapiens
Identifier: P46977
Protein name: Dolichyl-diphosphooligosaccharide--protein glycosyltransferase subunit STT3A

Regulation collected from pathway and interaction resources:
- Binding partners, no direction known: CSDE1 [HPRD, SPIKE; PMID 16169070, 17145710]; HJURP [HPRD, SPIKE; PMID 16169070]; ITM2C [HPRD, SPIKE; PMID 16169070, 17145710]

Intercellular roles and location: intracellular, transmembrane